MNXR156690: Exchange of ArgGluGlu

Reaction: Arginyl-Glutamyl-Glutamate [side 1] = Arginyl-Glutamyl-Glutamate [side 2]
Mass and charge balanced. Transport between compartments.

The same reaction in each source database:
- BiGG EX_arggluglu_e (Exchange of ArgGluGlu): Arginyl-Glutamyl-Glutamate [model boundary] = Arginyl-Glutamyl-Glutamate [extracellular]
